Organism: Homo sapiens

Regulation collected from pathway and interaction resources:
- E2F4 (Transcription factor E2F4) regulates transcription of [this gene product] [HTRIdb; PMID 17531812]

Intercellular roles and location: cell surface, plasma membrane, receptor, transmembrane, transporter

Target: SLC5A10
Identifier: A0PJK1
Protein name: Sodium/mannose cotransporter SLC5A10